Organism: Staphylococcus epidermidis (strain ATCC 35984 / DSM 28319 / BCRC 17069 / CCUG 31568 / BM 3577 / RP62A)

Sub-pathway: (S)-tetrahydrodipicolinate from L-aspartate
Step 3 of 4: 4-hydroxy-tetrahydrodipicolinate synthase, gene dapA (SERP0965), UniProt Q5HPE7, EC 4.3.3.7
  L-aspartate 4-semialdehyde + pyruvate = (2S,4S)-4-hydroxy-2,3,4,5-tetrahydrodipicolinate + H2O + H(+) [RHEA:34171]
  Location: Cytoplasm
  Function: Catalyzes the condensation of (S)-aspartate-beta-semialdehyde [(S)-ASA] and pyruvate to 4-hydroxy-tetrahydrodipicolinate (HTPA).
  Evidence for the pathway: by sequence model
Step 4 of 4: 4-hydroxy-tetrahydrodipicolinate reductase, gene dapB (SERP0966), UniProt Q5HPE6, EC 1.17.1.8
  (S)-2,3,4,5-tetrahydrodipicolinate + NAD(+) + H2O = (2S,4S)-4-hydroxy-2,3,4,5-tetrahydrodipicolinate + NADH + H(+) [RHEA:35323]
  (S)-2,3,4,5-tetrahydrodipicolinate + NADP(+) + H2O = (2S,4S)-4-hydroxy-2,3,4,5-tetrahydrodipicolinate + NADPH + H(+) [RHEA:35331]
  Location: Cytoplasm
  Function: Catalyzes the conversion of 4-hydroxy-tetrahydrodipicolinate (HTPA) to tetrahydrodipicolinate.
  Evidence for the pathway: by sequence model

Sub-pathway: LL-2,6-diaminopimelate from (S)-tetrahydrodipicolinate (acetylase route)
Step 1 of 3: 2,3,4,5-tetrahydropyridine-2,6-dicarboxylate N-acetyltransferase, gene dapH (SERP0967), UniProt Q5HPE5, EC 2.3.1.89
  (S)-2,3,4,5-tetrahydrodipicolinate + acetyl-CoA + H2O = L-2-acetamido-6-oxoheptanedioate + CoA [RHEA:13085]
  Function: Catalyzes the transfer of an acetyl group from acetyl-CoA to tetrahydrodipicolinate.
  Evidence for the pathway: by sequence model

Sub-pathway: LL-2,6-diaminopimelate from (S)-tetrahydrodipicolinate (succinylase route)
Step 3 of 3: Succinyl-diaminopimelate desuccinylase, gene dapE (SERP2364), UniProt Q5HKI1, EC 3.5.1.18
  N-succinyl-(2S,6S)-2,6-diaminopimelate + H2O = (2S,6S)-2,6-diaminopimelate + succinate [RHEA:22608]
  Cofactors: Zn(2+), Co(2+)
  Evidence for the pathway: by similarity

Pathway: L-lysine biosynthesis via DAP pathway (amino-acid biosynthesis) in Staphylococcus epidermidis (strain ATCC 35984 / DSM 28319 / BCRC 17069 / CCUG 31568 / BM 3577 / RP62A).
